Amino Acid Degradation

ModelSEED biochemistry holds 408 reactions in this class.

Broader classes: Degradation/Utilization/Assimilation

Narrower classes: β-Alanine Degradation; D-Amino Acid Degradation; Glycine Degradation; hydroxy-L-proline Degradation; L-alanine Degradation; L-arginine Degradation; L-asparagine Degradation; L-aspartate Biosynthesis; L-aspartate Degradation; L-cysteine Degradation; L-glutamate Degradation; L-glutamine Degradation; L-histidine Degradation; L-homocysteine Degradation; L-isoleucine Degradation; L-leucine Degradation; L-lysine Degradation; L-methionine Degradation; L-phenylalanine Degradation; L-proline Degradation; L-serine Degradation; L-threonine Degradation; L-tryptophan Degradation; L-tyrosine Degradation; L-valine Degradation; Other Amino Acid Degradation; Proteinogenic Amino Acid Degradation; Putrescine Biosynthesis

Pathways whose reactions all fall in this class (168):
- β-alanine betaine biosynthesis (3 reactions)
- β-alanine degradation I (2 reactions)
- β-alanine degradation II (2 reactions)
- 2-amino-3-carboxymuconate semialdehyde degradation to 2-hydroxypentadienoate (6 reactions)
- 2-amino-3-carboxymuconate semialdehyde degradation to glutaryl-CoA (7 reactions)
- 2-hydroxypenta-2,4-dienoate degradation (4 reactions)
- 2-oxobutanoate degradation I (5 reactions)
- 4-aminobutanoate degradation I (2 reactions)
- 4-aminobutanoate degradation II (2 reactions)
- 4-aminobutanoate degradation IV (2 reactions)
- 4-hydroxyphenylpyruvate biosynthesis (1 reactions)
- acetate and ATP formation from acetyl-CoA I (2 reactions)
- acetate and ATP formation from acetyl-CoA II (1 reactions)
- aminopropanol phosphate biosynthesis I (2 reactions)
- anthranilate degradation IV (aerobic) (2 reactions)
- arginine dependent acid resistance (1 reactions)
- creatine biosynthesis (2 reactions)
- D-arginine degradation (4 reactions)
- D-serine degradation (3 reactions)
- D-serine metabolism (4 reactions)
- GABA shunt (6 reactions)
- glutaryl-CoA degradation (6 reactions)
- glycine biosynthesis II (4 reactions)
- glycine biosynthesis IV (1 reactions)
- glycine cleavage (4 reactions)
- glycine degradation (Stickland reaction) (3 reactions)
- hydrogen production III (2 reactions)
- hydrogen production VIII (2 reactions)
- imidazole-lactate degradation (4 reactions)
- indole-3-acetate biosynthesis VI (bacteria) (3 reactions)
- L-alanine biosynthesis II (1 reactions)
- L-alanine degradation I (7 reactions)
- L-alanine degradation II (to D-lactate) (3 reactions)
- L-alanine degradation III (1 reactions)
- L-alanine degradation IV (1 reactions)
- L-arginine degradation (Stickland reaction) (20 reactions)
- L-arginine degradation I (arginase pathway) (3 reactions)
- L-arginine degradation II (AST pathway) (5 reactions)
- L-arginine degradation III (arginine decarboxylase/agmatinase pathway) (2 reactions)
- L-arginine degradation IV (arginine decarboxylase/agmatine deiminase pathway) (3 reactions)
- L-arginine degradation IX (arginine:pyruvate transaminase pathway) (4 reactions)
- L-arginine degradation V (arginine deiminase pathway) (4 reactions)
- L-arginine degradation VI (arginase 2 pathway) (6 reactions)
- L-arginine degradation VII (arginase 3 pathway) (1 reactions)
- L-arginine degradation VIII (arginine oxidase pathway) (4 reactions)
- L-arginine degradation X (arginine monooxygenase pathway) (3 reactions)
- L-arginine degradation XI (2 reactions)
- L-arginine degradation XII (4 reactions)
- L-asparagine degradation I (1 reactions)
- L-asparagine degradation II (3 reactions)
- L-asparagine degradation III (mammalian) (3 reactions)
- L-aspartate biosynthesis (1 reactions)
- L-aspartate degradation I (1 reactions)
- L-aspartate degradation II (2 reactions)
- L-citrulline degradation (3 reactions)
- L-cysteine biosynthesis III (from L-homocysteine) (4 reactions)
- L-cysteine degradation I (3 reactions)
- L-cysteine degradation II (3 reactions)
- L-cysteine degradation III (3 reactions)
- L-dopa degradation (4 reactions)
- L-glutamate biosynthesis I (1 reactions)
- L-glutamate biosynthesis II (3 reactions)
- L-glutamate biosynthesis III (1 reactions)
- L-glutamate degradation I (1 reactions)
- L-glutamate degradation II (2 reactions)
- L-glutamate degradation IV (5 reactions)
- L-glutamate degradation IX (via 4-aminobutanoate) (1 reactions)
- L-glutamate degradation V (via hydroxyglutarate) (12 reactions)
- L-glutamate degradation VI (to pyruvate) (4 reactions)
- L-glutamate degradation VII (to butanoate) (15 reactions)
- L-glutamate degradation VIII (to propanoate) (12 reactions)
- L-glutamate degradation X (3 reactions)
- L-glutamine degradation I (1 reactions)
- L-glutamine degradation II (1 reactions)
- L-histidine degradation I (4 reactions)
- L-histidine degradation II (5 reactions)
- L-histidine degradation III (9 reactions)
- L-histidine degradation IV (4 reactions)
- L-histidine degradation V (3 reactions)
- L-histidine degradation VI (10 reactions)
- L-isoleucine biosynthesis I (from threonine) (7 reactions)
- L-isoleucine degradation I (6 reactions)
- L-isoleucine degradation II (3 reactions)
- L-leucine degradation I (6 reactions)
- L-leucine degradation II (3 reactions)
- L-leucine degradation III (3 reactions)
- L-leucine degradation IV (Stickland reaction) (5 reactions)
- L-lysine degradation I (1 reactions)
- L-lysine degradation II (L-pipecolate pathway) (12 reactions)
- L-lysine degradation III (6 reactions)
- L-lysine degradation IV (5 reactions)
- L-lysine degradation IX (2 reactions)
- L-lysine degradation V (12 reactions)
- L-lysine degradation VI (3 reactions)
- L-lysine degradation VII (3 reactions)
- L-lysine degradation VIII (2 reactions)
- L-lysine degradation X (6 reactions)
- L-lysine degradation XI (mammalian) (7 reactions)
- L-lysine fermentation to acetate and butanoate (11 reactions)
- L-methionine degradation I (to L-homocysteine) (3 reactions)
- L-methionine degradation II (3 reactions)
- L-methionine degradation III (3 reactions)
- L-methionine salvage from L-homocysteine (4 reactions)
- L-ornithine degradation II (Stickland reaction) (14 reactions)
- L-phenylalanine degradation I (aerobic) (5 reactions)
- L-phenylalanine degradation II (anaerobic) (4 reactions)
- L-phenylalanine degradation III (5 reactions)
- L-phenylalanine degradation IV (mammalian, via side chain) (12 reactions)
- L-phenylalanine degradation V (3 reactions)
- L-phenylalanine degradation VI (Stickland reaction) (6 reactions)
- L-pipecolate biosynthesis (4 reactions)
- L-proline degradation (3 reactions)
- L-serine degradation (3 reactions)
- L-threonine degradation I (6 reactions)
- L-threonine degradation II (2 reactions)
- L-threonine degradation III (to methylglyoxal) (3 reactions)
- L-threonine degradation IV (2 reactions)
- L-threonine degradation V (2 reactions)
- L-tryptophan degradation I (via anthranilate) (5 reactions)
- L-tryptophan degradation II (via pyruvate) (3 reactions)
- L-tryptophan degradation III (eukaryotic) (20 reactions)
- L-tryptophan degradation IV (via indole-3-lactate) (3 reactions)
- L-tryptophan degradation IX (17 reactions)
- L-tryptophan degradation to 2-amino-3-carboxymuconate semialdehyde (7 reactions)
- L-tryptophan degradation V (side chain pathway) (24 reactions)
- L-tryptophan degradation VI (via tryptamine) (3 reactions)
- L-tryptophan degradation VIII (to tryptophol) (4 reactions)
- L-tryptophan degradation X (mammalian, via tryptamine) (4 reactions)
- L-tryptophan degradation XI (mammalian, via kynurenine) (24 reactions)
- L-tryptophan degradation XII (Geobacillus) (18 reactions)
- L-tryptophan degradation XIII (Stickland reaction) (6 reactions)
- L-tyrosine biosynthesis IV (1 reactions)
- L-tyrosine degradation I (5 reactions)
- L-tyrosine degradation II (3 reactions)
- L-tyrosine degradation III (5 reactions)
- L-tyrosine degradation IV (to 4-methylphenol) (4 reactions)
- L-tyrosine degradation V (Stickland reaction) (6 reactions)
- L-valine degradation I (9 reactions)
- L-valine degradation II (3 reactions)
- nitric oxide biosynthesis II (mammals) (4 reactions)
- phenylethylamine degradation I (3 reactions)
- propanoyl CoA degradation I (4 reactions)
- putrescine biosynthesis I (2 reactions)
- putrescine biosynthesis II (3 reactions)
- putrescine biosynthesis III (1 reactions)
- putrescine biosynthesis IV (4 reactions)
- putrescine degradation I (2 reactions)
- putrescine degradation II (7 reactions)
- pyruvate fermentation to acetate and alanine (4 reactions)
- pyruvate fermentation to acetate I (4 reactions)
- pyruvate fermentation to acetate III (3 reactions)
- pyruvate fermentation to acetate VII (4 reactions)
- pyruvate fermentation to butanoate (9 reactions)
- pyruvate fermentation to propanoate I (8 reactions)
- S-adenosyl-L-methionine biosynthesis (1 reactions)
- sulfite oxidation IV (1 reactions)
- superpathway of 4-aminobutanoate degradation (3 reactions)
- superpathway of Clostridium acetobutylicum acidogenic fermentation (11 reactions)
- superpathway of L-arginine and L-ornithine degradation (16 reactions)
- superpathway of L-arginine, putrescine, and 4-aminobutanoate degradation (14 reactions)
- superpathway of L-cysteine biosynthesis (mammalian) (7 reactions)
- superpathway of L-lysine degradation (45 reactions)
- superpathway of L-methionine salvage and degradation (20 reactions)
- superpathway of L-threonine metabolism (18 reactions)
- superpathway of ornithine degradation (11 reactions)
- trans-3-hydroxy-L-proline degradation (1 reactions)
- trans-4-hydroxy-L-proline degradation I (5 reactions)
- trans-4-hydroxy-L-proline degradation II (5 reactions)